A KEGG ortholog group

The ortholog described above: Autographiviridae DNA polymerase
KEGG ortholog K26624
Symbol: pol
